Organism: Homo sapiens

Receptors in cell-cell communication lists:
- FZD 1-10: listed by Kirouac 2010

Ligand: wingless-type MMTV integration site family, member 7B (WNT7b)